Reaction: (S)-methylmalonyl-CoA(5-) (CHEBI:57327) + hydron (CHEBI:15378) => carbon dioxide (CHEBI:16526) + propionyl-CoA(4-) (CHEBI:57392)

Catalytic residues:
- Gly110 (Gly110 in PDB 1ef8 chain A, CATH 3.90.226.10), main-N: electrostatic stabiliser, hydrogen bond donor
- His66 (His66 in PDB 1ef8 chain A, CATH 3.90.226.10), main-N: electrostatic stabiliser, hydrogen bond donor
- Tyr140 (Tyr140 in PDB 1ef8 chain A, CATH 3.90.226.10): hydrogen bond donor, steric role

Mechanism proposal 1 (rating 3 of 3): MMCD catalyses the decarboxylation of (S)-methylmalonyl-CoA, forming propionyl-CoA and provides a pathway for the decarboxylation of succinate in E. Coli. The Tyr 140 residue binds to the anionic malonyl substrate through hydrogen bonding, and has been implicated in assisting decarboxylation. The sp2 anionic enolate oxygen points towards an oxyanion hole created by the backbone amide groups of His 66 and Gly110, introducing greater stability to the charged intermediate. The generally non polar nature of the binding pocket surrounding Tyr 140 destabilises the anionic carboxylate group, enhancing the rate of loss of CO2. An unspecified residue acts as a proton donor to the alpha carbon, forming the propionyl-CoA product.
Step 1. Tyr140 draws carboxylate out of the plane. The substrate undergoes decarboxylation, with concomitant double bond rearrangement. The newly formed oxyanion is stabilised by the backbone amides of His66 and Gly110
Step 2. The oxyanion collapses, initiating double bond rearrangement. The substrate deprotonates an unidentified base (shown here as water) to form the final product.
Chemical components: intermediate terminated, overall product formed, unimolecular elimination by the conjugate base, native state of enzyme is not regenerated, assisted keto-enol tautomerisation, decarboxylation, overall reactant used, intermediate formation, proton transfer
References: (PMID:10769118); (PMID:10769117); (PMID:18470480)

The enzyme is methylmalonyl-CoA decarboxylase (EC 7.2.4.3), M-CSA entry 70. Reference protein: scpB (P52045) of Escherichia coli (strain K12).
Methylmalonyl-CoA decarboxylase (MMCD) is a member of the cronotase super family, a collection of enzymes characterised by the presence of oxy anion intermediates or transition states with a significant localisation of negative charge in their reactions. The breadth of catalytic action within this family is demonstrated by the spread of associated enzymes across all six of the Enzyme Commission classes.
